MNXR195121: scyllo-inositol 2-dehydrogenase (NAD(+))

Reaction: NADH (MNXM10) + L-epi-2-Inosose (MNXM1133067) + H(+) (MNXM1) = inositol (MNXM727692) + NAD(+) (MNXM8)
Mass and charge balanced.
Compounds:
- NADH (MNXM10; chebi:57945), C21H27N7O14P2, charge -2, SMILES NC(=O)C1=CN([C@@H]2O[C@H](COP(=O)([O-])OP(=O)([O-])OC[C@H]3O[C@@H](N4C=NC5=C4N=CN=C5N)[C@H](O)[C@@H]3O)[C@@H](O)[C@H]2O)C=CC1
- L-epi-2-Inosose (MNXM1133067; sabiorkM:32091), C6H10O6, charge 0, SMILES O=C1[C@@H](O)[C@@H](O)C(O)[C@H](O)[C@H]1O
- H(+) (MNXM1; mnx:PROTON), H, charge 1, SMILES [H+]
- inositol (MNXM727692; chebi:24848), C6H12O6, charge 0, SMILES OC1C(O)C(O)C(O)C(O)C1O
- NAD(+) (MNXM8; chebi:57540), C21H26N7O14P2, charge -1, SMILES NC(=O)C1=CC=C[N+]([C@@H]2O[C@H](COP(=O)([O-])OP(=O)([O-])OC[C@H]3O[C@@H](N4C=NC5=C4N=CN=C5N)[C@H](O)[C@@H]3O)[C@@H](O)[C@H]2O)=C1
EC numbers: 1.1.1.370 (scyllo-inositol 2-dehydrogenase (NAD(+)))

The same reaction in each source database:
- SABIO-RK 15733: NAD+ + myo-Inositol = NADH + H+ + L-epi-2-Inosose
